Pathway: peptidoglycan biosynthesis
Organism: Escherichia coli O45:K1 (strain S88 / ExPEC)

Class: Cell wall biogenesis

Member: Phospho-N-acetylmuramoyl-pentapeptide-transferase, gene mraY (ECS88_0090), UniProt B7MAL0, EC 2.7.8.13
  UDP-N-acetyl-alpha-D-muramoyl-L-alanyl-gamma-D-glutamyl-meso-2,6-diaminopimeloyl-D-alanyl-D-alanine + di-trans,octa-cis-undecaprenyl phosphate = di-trans,octa-cis-undecaprenyl diphospho-N-acetyl-alpha-D-muramoyl-L-alanyl-D-glutamyl-meso-2,6-diaminopimeloyl-D-alanyl-D-alanine + UMP [RHEA:28386]
  Cofactors: Mg(2+)
  Location: Cell inner membrane; Multi-pass membrane protein
  Function: Catalyzes the initial step of the lipid cycle reactions in the biosynthesis of the cell wall peptidoglycan: transfers peptidoglycan precursor phospho-MurNAc-pentapeptide from UDP-MurNAc-pentapeptide onto the lipid carrier undecaprenyl phosphate, yielding undecaprenyl-pyrophosphoryl-MurNAc-pentapeptide, known as lipid I.
  Evidence for the pathway: by sequence model
Member: Biosynthetic peptidoglycan transglycosylase, gene mtgA (ECS88_3592), UniProt B7MBX7, EC 2.4.99.28
  [GlcNAc-(1->4)-Mur2Ac(oyl-L-Ala-gamma-D-Glu-L-Lys-D-Ala-D-Ala)](n)-di-trans,octa-cis-undecaprenyl diphosphate + beta-D-GlcNAc-(1->4)-Mur2Ac(oyl-L-Ala-gamma-D-Glu-L-Lys-D-Ala-D-Ala)-di-trans,octa-cis-undecaprenyl diphosphate = [GlcNAc-(1->4)-Mur2Ac(oyl-L-Ala-gamma-D-Glu-L-Lys-D-Ala-D-Ala)](n+1)-di-trans,octa-cis-undecaprenyl diphosphate + di-trans,octa-cis-undecaprenyl diphosphate + H(+) [RHEA:23708]
  Location: Cell inner membrane; Single-pass membrane protein
  Function: Peptidoglycan polymerase that catalyzes glycan chain elongation from lipid-linked precursors.
  Evidence for the pathway: by sequence model
Member: UDP-N-acetylglucosamine 1-carboxyvinyltransferase, gene murA (ECS88_3571), UniProt B7MBV8, EC 2.5.1.7
  phosphoenolpyruvate + UDP-N-acetyl-alpha-D-glucosamine = UDP-N-acetyl-3-O-(1-carboxyvinyl)-alpha-D-glucosamine + phosphate [RHEA:18681]
  Location: Cytoplasm
  Function: Cell wall formation. Adds enolpyruvyl to UDP-N-acetylglucosamine.
  Evidence for the pathway: by sequence model
Member: UDP-N-acetylmuramate--L-alanine ligase, gene murC (ECS88_0094), UniProt B7MAL4, EC 6.3.2.8
  UDP-N-acetyl-alpha-D-muramate + L-alanine + ATP = UDP-N-acetyl-alpha-D-muramoyl-L-alanine + ADP + phosphate + H(+) [RHEA:23372]
  Location: Cytoplasm
  Function: Cell wall formation.
  Evidence for the pathway: by sequence model
Member: UDP-N-acetylglucosamine--N-acetylmuramyl-(pentapeptide) pyrophosphoryl-undecaprenol N-acetylglucosamine transferase, gene murG (ECS88_0093), UniProt B7MAL3, EC 2.4.1.227
  di-trans,octa-cis-undecaprenyl diphospho-N-acetyl-alpha-D-muramoyl-L-alanyl-D-glutamyl-meso-2,6-diaminopimeloyl-D-alanyl-D-alanine + UDP-N-acetyl-alpha-D-glucosamine = di-trans,octa-cis-undecaprenyl diphospho-[N-acetyl-alpha-D-glucosaminyl-(1->4)]-N-acetyl-alpha-D-muramoyl-L-alanyl-D-glutamyl-meso-2,6-diaminopimeloyl-D-alanyl-D-alanine + UDP + H(+) [RHEA:31227]
  Location: Cell inner membrane; Peripheral membrane protein; Cytoplasmic side
  Evidence for the pathway: by sequence model
Member: Glutamate racemase, gene murI (ECS88_4426), UniProt B7MIA7, EC 5.1.1.3
  L-glutamate = D-glutamate [RHEA:12813]
  Evidence for the pathway: by sequence model
